Utilization of specific carbon sources

Organism: Bacillus subtilis 168
Source: SubtiWiki functional category

Parent categories: Metabolism > Carbon metabolism

Sub-categories: Utilization of organic acids; Utilization of mannitol; Utilization of glucitol; Utilization of rhamnose; Utilization of gluconate; Utilization of glucarate/galactarate; Utilization of hexuronate; Utilization of amino sugars; Utilization of beta-glucosides; Utilization of sucrose; Utilization of acetoin; Utilization of trehalose; Utilization of melibiose; Utilization of maltose; Utilization of starch/ maltodextrin; Utilization of galactan; Utilization of glucomannan; Utilization of pectin; Utilization of other polymeric carbohydrates; Utilization of other pentoses and hexoses; Utilization of glycerol/ glycerol-3-phosphate; Utilization of ribose; Utilization of xylan/ xylose; Utilization of arabinan/ arabinose/ arabitol; Utilization of fructose; Utilization of galactose; Utilization of mannose; Utilization of inositol
